ATG9B (Homo sapiens): relations recorded in Recon X
Pathway Commons derived these pairs by rule from the database's reactions. Any PMIDs belong to those reactions, and may not test the pair.

ATG9B catalyses a step that follows the step catalysed by ABCA1 [PMID 14770309, 14770310, 18042542]; AMT [PMID 6137189, 18042542]; ANPEP [PMID 12675513, 18042542]; CTH [PMID 10727430, 15189131, 18042542]; GGT1 [PMID 15652174, 16752921, 17095758]; GGT5 [PMID 15652174, 16752921, 17095758]; GOT1 [PMID 7113743, 15189131, 18042542]; HACD1 [PMID 8602861, 8661012, 10395894, 10721716, 15489334, 18042542]; HACD2 [PMID 8602861, 8661012, 10395894, 10721716, 15489334, 18042542]; LAP3 [PMID 12675513, 18042542]; SLC1A4 [PMID 14530974, 18042542]; SLC1A5 [PMID 14530974, 18042542]; SLC38A5 [PMID 12845534, 18042542, 18195088]; SLC3A1 [PMID 10958334, 11546643, 18042542, 18195088, 19184091]; SLC3A2 [PMID 200, 10574970, 10734121, 10863037, 14770310, 18042542 and 1 more]; SLC43A2 [PMID 14624363, 15659399, 18042542]; SLC6A14 [PMID 11133652, 12719981, 18042542, 18195088]; SLC7A10 [PMID 10734121, 10863037, 14770310, 18042542]; SLC7A11 [PMID 14770310, 18042542]; SLC7A5 [PMID 14770309, 14770310, 18042542]; SLC7A6 [PMID 14770309, 14770310, 18042542]; SLC7A8 [PMID 200, 10574970, 10734121, 10863037, 14770310, 18042542 and 1 more]; SLC7A9 [PMID 10958334, 11546643, 18042542, 18195088, 19184091].
ATG9B catalyses a step that precedes the step catalysed by ABCA1 [PMID 14770309, 14770310, 18042542]; CDO1 [PMID 14514920, 18042542]; GCLC [PMID 18042542]; GCLM [PMID 18042542]; GGT1 [PMID 15652174, 16752921, 17095758]; GGT5 [PMID 15652174, 16752921, 17095758]; GOT1 [PMID 7113743, 15189131, 18042542]; PPCS [PMID 18042542]; RPL36A [PMID 11923312, 12906824, 15893380, 18042542]; SLC1A4 [PMID 14530974, 18042542]; SLC1A5 [PMID 14530974, 18042542]; SLC38A5 [PMID 12845534, 18042542, 18195088]; SLC3A2 [PMID 10734121, 10863037, 14770310, 18042542]; SLC43A2 [PMID 14624363, 15659399, 18042542]; SLC7A10 [PMID 10734121, 10863037, 14770310, 18042542]; SLC7A5 [PMID 14770309, 14770310, 18042542]; SLC7A6 [PMID 14770309, 14770310, 18042542]; SLC7A8 [PMID 10734121, 10863037, 14770310, 18042542].
ATG9B controls consumption of CDP(3-) [PMID 15652174, 16752921, 17095758]; CTP(4-) [PMID 15652174, 16752921, 17095758]; L-cysteine [PMID 18042542]; L-cystine [PMID 18042542].
ATG9B controls production of CDP(3-) [PMID 15652174, 16752921, 17095758]; CTP(4-) [PMID 15652174, 16752921, 17095758]; L-cysteine [PMID 18042542]; L-cystine [PMID 18042542].